Glycan: (Gal)3 (GlcNAc)5 (Man)3 (Neu5Ac)3
KEGG glycan G05282

## Properties
- Mass: 2880.6
- Composition: (Gal)3 (GlcNAc)5 (Man)3 (Neu5Ac)3

## Cross-references
- CCSD
- GlyTouCan: G56246PC
- JCGGDB: JCGG-STR011542
